Curated chemical-gene interactions, Comparative Toxicogenomics Database
Organism: Gallus gallus

The compound results in decreased activity of protein:
- ACHE (PMID 20888407)
- PNPLA6 (PMID 2018554)

The compound results in increased expression of mRNA:
- BCL2, GADD45A (PMID 21840330)

The compound affects the expression of protein:
- CREB1 (PMID 19664648)

The compound affects the phosphorylation of protein:
- CREB1 (PMID 19664648)

Interactions in context:
- Fullerenes analog inhibits the reaction [the compound results in decreased activity of ACHE protein] (PMID 20888407)
- potassium fluoride inhibits the reaction [the compound results in decreased activity of PNPLA6 protein] (PMID 2018554)

Compound: Isoflurophate (MeSH D007531)
